Lymphocytes
Organism: Homo sapiens
Source: UniProt tissue, tissue

Members (67):
- ABHD5, ANXA2R, APTX, BARX1, BTN3A3, CAMK1D, CBLB, CCL16, CCR6, CD68, CEACAM1, CEACAM3, CHST5, COMT, CSNK1D, CSNK1E, CYP1A1, CYP4V2, DGKA, DPH2, ECSCR, EFHC1, EFHD2, FMR1, FRG1, GPR132, IL32, IRF2BPL, ISG15, ITGB3BP, L2HGDH, LDLRAD4, LINC01565, LTA4H, MAPKBP1, MEFV, MEST, MLH1, MYH14, MYO7A, NEDD9, NFAM1, NHS, PADI4, PGP, PLSCR1, POMZP3, PRAM1, PTK2B, PTPRJ
- PTX4, RAP1GAP2, RTKN2, S100A8, S100A9, SECTM1, SLC29A1, SLC4A11, SMN1, SYMPK, TNFRSF25, TRAPPC2, TRAPPC2B, TSC2, VPS37B, ZFR, ZNF317